Curated chemical-gene interactions, Comparative Toxicogenomics Database
Organism: Mus musculus

The compound results in decreased activity of protein:
- Map3k7 (PMID 23902980)

Interactions in context:
- the compound inhibits the reaction [Lipopolysaccharides results in increased phosphorylation of and results in increased activity of CHUK protein] (PMID 23902980)
- the compound inhibits the reaction [Lipopolysaccharides results in increased degradation of NFKBIA protein] (PMID 23902980)
- the compound inhibits the reaction [Lipopolysaccharides results in increased expression of NOS2 protein] (PMID 23902980)
- the compound inhibits the reaction [[Lipopolysaccharides results in increased expression of NOS2 protein] which results in increased chemical synthesis of Nitric Oxide] (PMID 23902980)
- the compound inhibits the reaction [Lipopolysaccharides results in increased localization of RELA protein] (PMID 23902980)

Effects on cell and tissue processes:
- the compound inhibits the reaction [Lipopolysaccharides results in increased toll-like receptor signaling pathway], in RAW 264.7 Cells (PMID 23902980)

Compound: erythraline (MeSH C586471)
